Reaction: acetyl-CoA + butanoate = M_Butyrate_Coa + acetate
Not balanced or not checked.
Compounds:
- acetyl-CoA (MNXM1104266; chebi:57288), C23H34N7O17P3S, charge -4, SMILES CC(=O)SCCNC(=O)CCNC(=O)[C@H](O)C(C)(C)COP(=O)([O-])OP(=O)([O-])OC[C@H]1O[C@@H](N2C=NC3=C2N=CN=C3N)[C@H](O)[C@@H]1OP(=O)([O-])[O-]
- butanoate (MNXM458; chebi:17968), C4H7O2, charge -1, SMILES CCCC(=O)[O-]
- M_Butyrate_Coa (MNXM12161; seedM:cpd16257)
- acetate (MNXM26; chebi:30089), C2H3O2, charge -1, SMILES CC(=O)[O-]

The same reaction in each source database:
- ModelSEED: Acetyl-CoA + H+ + Butyrate = Acetate + M_Butyrate_Coa

Names: Butyrl-Coa-acetyl-Coa-transferase; BCOA; Butyrl_Coa_acetyl_Coa_transferase

Source identifiers: ModelSEED rxn11378
MetaNetX MNXR136654
